Organism: Homo sapiens
Source: HGNC, mainclass

Members (5):
RTP1, RTP2, RTP3, RTP4, RTP5

Category: Receptor transporter proteins